pathway: Purine metabolism

ModelSEED model template for mycobacteria. Each reaction is followed by the functional roles that bring it into a model.

H2O + ATP => ADP + Phosphate + H+ (rxn00062; conditional)
  requires: adenosinetriphosphatase (EC 3.6.1.3) OR phospholipid-translocating ATPase (EC 3.6.3.1) OR H+-transporting two-sector ATPase (EC 3.6.3.14) OR Na+-transporting two-sector ATPase (EC 3.6.3.15) OR arsenite-transporting ATPase (EC 3.6.3.16) OR oligosaccharide-transporting ATPase (EC 3.6.3.18) OR maltose-transporting ATPase (EC 3.6.3.19) OR Mg2+-importing ATPase (EC 3.6.3.2) OR glycerol-3-phosphate-transporting ATPase (EC 3.6.3.20) OR polar-amino-acid-transporting ATPase (EC 3.6.3.21) OR nonpolar-amino-acid-transporting ATPase (EC 3.6.3.22) OR oligopeptide-transporting ATPase (EC 3.6.3.23) OR nickel-transporting ATPase (EC 3.6.3.24) OR sulfate-transporting ATPase (EC 3.6.3.25) OR nitrate-transporting ATPase (EC 3.6.3.26) OR phosphate-transporting ATPase (EC 3.6.3.27) OR phosphonate-transporting ATPase (EC 3.6.3.28) OR molybdate-transporting ATPase (EC 3.6.3.29) OR Cd2+-exporting ATPase (EC 3.6.3.3) OR Fe3+-transporting ATPase (EC 3.6.3.30) OR polyamine-transporting ATPase (EC 3.6.3.31) OR quaternary-amine-transporting ATPase (EC 3.6.3.32) OR vitamin B12-transporting ATPase (EC 3.6.3.33) OR iron-chelate-transporting ATPase (EC 3.6.3.34) OR manganese-transporting ATPase (EC 3.6.3.35) OR taurine-transporting ATPase (EC 3.6.3.36) OR guanine-transporting ATPase (EC 3.6.3.37) OR capsular-polysaccharide-transporting ATPase (EC 3.6.3.38) OR lipopolysaccharide-transporting ATPase (EC 3.6.3.39) OR Cu2+-exporting ATPase (EC 3.6.3.4) OR teichoic-acid-transporting ATPase (EC 3.6.3.40) OR heme-transporting ATPase (EC 3.6.3.41) OR beta-glucan-transporting ATPase (EC 3.6.3.42) OR peptide-transporting ATPase (EC 3.6.3.43) OR xenobiotic-transporting ATPase (EC 3.6.3.44) OR cadmium-transporting ATPase (EC 3.6.3.46) OR fatty-acyl-CoA-transporting ATPase (EC 3.6.3.47) OR alpha-factor-transporting ATPase (EC 3.6.3.48) OR Zn2+-exporting ATPase (EC 3.6.3.5) OR protein-secreting ATPase (EC 3.6.3.50) OR mitochondrial protein-transporting ATPase (EC 3.6.3.51) OR chloroplast protein-transporting ATPase (EC 3.6.3.52) OR Ag+-exporting ATPase (EC 3.6.3.53) OR H+-exporting ATPase (EC 3.6.3.6) OR Na+-exporting ATPase (EC 3.6.3.7) OR Ca2+-transporting ATPase (EC 3.6.3.8) OR Na+/K+-exchanging ATPase (EC 3.6.3.9) OR myosin ATPase (EC 3.6.4.1) OR non-chaperonin molecular chaperone ATPase (EC 3.6.4.10) OR nucleoplasmin ATPase (EC 3.6.4.11) OR DNA helicase (EC 3.6.4.12) OR RNA helicase (EC 3.6.4.13) OR dynein ATPase (EC 3.6.4.2) OR microtubule-severing ATPase (EC 3.6.4.3) OR vesicle-fusing ATPase (EC 3.6.4.6) OR peroxisome-assembly ATPase (EC 3.6.4.7) OR proteasome ATPase (EC 3.6.4.8) OR chaperonin ATPase (EC 3.6.4.9)
H2O + ATP => PPi + AMP + H+ (rxn00063; conditional)
ATP => PPi + cAMP (rxn00065; conditional)
  requires: Adenylate cyclase OR Adenylate cyclase (EC 4.6.1.1)
H2O + cAMP <=> AMP + H+ (rxn00140; conditional)
  requires: 3',5'-cyclic-nucleotide phosphodiesterase (EC 3.1.4.17) OR 3',5'-cyclic-AMP phosphodiesterase (EC 3.1.4.53)
H2O + ADP <=> Phosphate + AMP + H+ (rxn00092; conditional)
ATP + ADP + H+ <=> Phosphate + AppppA (rxn00096; conditional)
H2O + AppppA => 2 ADP + 2 H+ (rxn00095; conditional)
  requires: Bis(5'-nucleosyl)-tetraphosphatase, symmetrical (EC 3.6.1.41)
ATP + AMP <=> 2 ADP (rxn00097; conditional)
  requires: Adenylate kinase (EC 2.7.4.3)
H2O + Adenosine tetraphosphate <=> ATP + Phosphate + H+ (rxn00098; conditional)
H2O + AMP + H+ <=> NH3 + IMP (rxn00130; conditional)
H2O + IMP => Phosphate + Inosine (rxn00831; conditional)
  requires: 5'-nucleotidase (EC 3.1.3.5)
ATP + Inosine <=> ADP + H+ + IMP (rxn00835; conditional)
  requires: Inosine-guanosine kinase (EC 2.7.1.73)
H2O + IMP <=> FAICAR (rxn00832; conditional)
  requires: (IMP cyclohydrolase (EC 3.5.4.10) AND Phosphoribosylaminoimidazolecarboxamide formyltransferase (EC 2.1.2.3)) OR Phosphoribosylaminoimidazolecarboxamide formyltransferase [alternate form] OR IMP cyclohydrolase (EC 3.5.4.10) [alternate form]
10-Formyltetrahydrofolate + AICAR <=> Tetrahydrofolate + FAICAR (rxn03137; conditional)
  requires: IMP cyclohydrolase (EC 3.5.4.10) AND Phosphoribosylaminoimidazolecarboxamide formyltransferase (EC 2.1.2.3)
Glycine + 5-Formiminotetrahydrofolate <=> Tetrahydrofolate + Formiminoglycine (rxn01968; conditional)
10-Formyltetrahydrofolate + GAR <=> H+ + Tetrahydrofolate + N-Formyl-GAR (rxn03004; conditional)
  requires: Phosphoribosylglycinamide formyltransferase (EC 2.1.2.2) OR phosphoribosylglycinamide formyltransferase (EC 2.1.2.2)
H2O + ATP + L-Glutamine + N-Formyl-GAR => ADP + Phosphate + L-Glutamate + H+ + 5'-Phosphoribosylformylglycinamidine (rxn03084; conditional)
  requires: Phosphoribosylformylglycinamidine synthase, synthetase subunit (EC 6.3.5.3) AND Phosphoribosylformylglycinamidine synthase, glutamine amidotransferase subunit (EC 6.3.5.3) AND Phosphoribosylformylglycinamidine synthase, PurS subunit (EC 6.3.5.3)
H2O + AMP <=> ribose-5-phosphate + Adenine (rxn00131; conditional)
  requires: AMP nucleosidase (EC 3.2.2.4)
ATP + ribose-5-phosphate <=> AMP + H+ + PRPP (rxn00770; conditional)
  requires: Ribose-phosphate pyrophosphokinase (EC 2.7.6.1)
PPi + AICAR <=> PRPP + 5-Amino-4-imidazolecarboxyamide (rxn03039; conditional)
ATP + Formate + AICAR <=> ADP + Phosphate + FAICAR (rxn04784; conditional)
H2O + AMP => Phosphate + Adenosine (rxn00132; conditional)
  requires: 5'-nucleotidase (EC 3.1.3.5)
ATP + Adenosine <=> ADP + AMP + H+ (rxn00134; conditional)
  requires: putative Adenosine kinase (EC 2.7.1.20) OR Adenosine kinase (EC 2.7.1.20)
H2O + ApppA <=> ADP + AMP + 2 H+ (rxn00136; conditional)
  requires: bis(5'-adenosyl)-triphosphatase (EC 3.6.1.29)
PRPP + Adenine => PPi + AMP (rxn00139; conditional)
  requires: Adenine phosphoribosyltransferase (EC 2.4.2.7)
H2O + H+ + Adenine => NH3 + HYXN (rxn00926; conditional)
  requires: Adenine deaminase (EC 3.5.4.2)
H2O + NAD + HYXN <=> NADH + H+ + XAN (rxn01297; conditional)
  requires: Xanthine dehydrogenase, iron-sulfur cluster and FAD-binding subunit A (1.17.1.4) OR Periplasmic aromatic aldehyde oxidoreductase, FAD binding subunit YagS OR Xanthine dehydrogenase, molybdenum binding subunit (EC 1.17.1.4) OR Xanthine dehydrogenase, FAD binding subunit (EC 1.17.1.4) OR Xanthine dehydrogenase iron-sulfur subunit (EC 1.17.1.4)
H2O + NAD + XAN => NADH + H+ + Urate (rxn01522; conditional)
  requires: Xanthine dehydrogenase, iron-sulfur cluster and FAD-binding subunit A (1.17.1.4) OR Periplasmic aromatic aldehyde oxidoreductase, FAD binding subunit YagS OR (Xanthine dehydrogenase, molybdenum binding subunit (EC 1.17.1.4) AND Xanthine dehydrogenase iron-sulfur subunit (EC 1.17.1.4) AND Xanthine dehydrogenase, FAD binding subunit (EC 1.17.1.4))
H2O + O2 + Urate <=> H2O2 + 5-Hydroxyisourate (rxn01523; conditional)
  requires: Uricase (EC 1.7.3.3)
H2O + 5-Hydroxyisourate => H+ + 5-Hydroxy-2-oxo-4-ureido-2,5-dihydro-1H-imidazole-5-carboxylate (rxn04453; conditional)
ATP + Pyruvate <=> ADP + Phosphoenolpyruvate + H+ (rxn00148; conditional)
  requires: Pyruvate kinase (EC 2.7.1.40)
Pyruvate + GTP <=> GDP + Phosphoenolpyruvate + H+ (rxn00304; conditional)
Pyruvate + dATP <=> Phosphoenolpyruvate + H+ + dADP (rxn00840; conditional)
ATP + dADP <=> ADP + dATP (rxn00839; conditional)
  requires: Nucleoside diphosphate kinase (EC 2.7.4.6) OR nucleoside-diphosphate kinase (EC 2.7.4.6)
H2O + Acetyl adenylate <=> AMP + Acetate + 2 H+ (rxn00232; conditional)
H2O + GDP <=> Phosphate + H+ + GMP (rxn00236; conditional)
  requires: guanosine-diphosphatase (EC 3.6.1.42)
ATP + GMP <=> ADP + GDP (rxn00239; conditional)
  requires: Guanylate kinase (EC 2.7.4.8) OR guanylate kinase (EC 2.7.4.8)
ATP + GDP <=> ADP + GTP (rxn00237; conditional)
  requires: Nucleoside diphosphate kinase (EC 2.7.4.6) OR nucleoside-diphosphate kinase (EC 2.7.4.6)
H2O + GTP <=> Phosphate + GDP + H+ (rxn00241; conditional)
  requires: dynamin GTPase (EC 3.6.5.5) OR tubulin GTPase (EC 3.6.5.6) OR protein-synthesizing GTPase (EC 3.6.5.3)
AMP + NTP <=> ADP + NDP (rxn00240; conditional)
ATP + APS <=> ADP + 3-phosphoadenylylsulfate + H+ (rxn00361; conditional)
  requires: Adenylylsulfate kinase (EC 2.7.1.25)
H2O + 3-phosphoadenylylsulfate <=> Adenosine 3-5-bisphosphate + Sulfate + 2 H+ (rxn00359; conditional)
ATP + Sulfate + H+ <=> PPi + APS (rxn00379; conditional)
  requires: Sulfate adenylyltransferase, dissimilatory-type (EC 2.7.7.4) OR Sulfate adenylyltransferase subunit 2 (EC 2.7.7.4) OR Sulfate adenylyltransferase subunit 1 (EC 2.7.7.4)
H2O + Inosine 5'-tetraphosphate <=> Phosphate + H+ + ITP (rxn00516; conditional)
H2O + ITP <=> Phosphate + H+ + IDP (rxn00513; conditional)
ATP + IDP <=> ADP + ITP (rxn00515; conditional)
  requires: Nucleoside diphosphate kinase (EC 2.7.4.6) OR nucleoside-diphosphate kinase (EC 2.7.4.6)
H2O + ITP => PPi + H+ + IMP (rxn00514; conditional)
H2O + IMP <=> ribose-5-phosphate + HYXN (rxn00833; conditional)
ATP + NH3 + ribose-5-phosphate <=> ADP + Phosphate + H+ + 5-Phosphoribosylamine (rxn00774; conditional)
ATP + Glycine + 5-Phosphoribosylamine => ADP + Phosphate + H+ + GAR (rxn02895; conditional)
  requires: Phosphoribosylamine--glycine ligase (EC 6.3.4.13)
H2O + ADPribose => AMP + 2 H+ + ribose-5-phosphate (rxn00775; conditional)
  requires: ADP-ribose pyrophosphatase (EC 3.6.1.13)
H2O + ADPribose <=> AMP + 2 H+ + ribose-5-phosphate (rxn00775; gapfilling)
Ribose 1-phosphate <=> ribose-5-phosphate (rxn00778; conditional)
  requires: Phosphopentomutase (EC 5.4.2.7)
H2O + GppppG <=> GTP + 2 H+ + GMP (rxn00918; conditional)
H2O + GTP => PPi + H+ + GMP (rxn00301; conditional)
H2O + GMP => Phosphate + Guanosine (rxn00913; conditional)
  requires: 5'-nucleotidase (EC 3.1.3.5)
ATP + Guanosine <=> ADP + H+ + GMP (rxn00914; conditional)
  requires: Inosine-guanosine kinase (EC 2.7.1.73)
PRPP + Guanine => PPi + GMP (rxn00915; conditional)
  requires: Hypoxanthine-guanine phosphoribosyltransferase (EC 2.4.2.8) OR Xanthine-guanine phosphoribosyltransferase (EC 2.4.2.22)
H2O + H+ + Guanine => NH3 + XAN (rxn01225; conditional)
  requires: Guanine deaminase (EC 3.5.4.3)
H2O + O2 + XAN => H2O2 + Urate (rxn01524; conditional)
  requires: Xanthine oxidase (EC 1.17.3.2)
NADH + O2 + H+ + Urate => H2O + NAD + 5-Hydroxyisourate (rxn16356; gapfilling)
H2O + 5'-Benzoylphosphoadenosine <=> AMP + 2 H+ + Benzoate (rxn01036; conditional)
ATP + APS <=> Sulfate + AppppA (rxn01184; conditional)
H2O + AppppA <=> ATP + AMP + 2 H+ (rxn00133; conditional)
H2O + 5'-Butyrylphosphoinosine <=> 2 H+ + IMP + Butyrate (rxn01238; conditional)
H2O + NAD + IMP <=> NADH + H+ + XMP (rxn00834; conditional)
  requires: Inosine-5'-monophosphate dehydrogenase (EC 1.1.1.205) OR IMP dehydrogenase (EC 1.1.1.205)
ATP + NH3 + XMP <=> PPi + AMP + 2 H+ + GMP (rxn00916; conditional)
H2O + ADPribose <=> AMP + 2 H+ + Ribose 1-phosphate (rxn01375; conditional)
Ribose 1-phosphate <=> alpha-D-Ribose 5-phosphate (rxn15115; gapfilling)
ATP + alpha-D-Ribose 5-phosphate => AMP + H+ + PRPP (rxn15108; gapfilling)
PRPP + HYXN => PPi + IMP (rxn00836; conditional)
  requires: Hypoxanthine-guanine phosphoribosyltransferase (EC 2.4.2.8)
H2O + O2 + HYXN => H2O2 + XAN (rxn01298; conditional)
  requires: Xanthine oxidase (EC 1.17.3.2)
H2O + XAN <=> H+ + 5-Ureido-4-imidazole carboxylate (rxn01543; conditional)
H2O + 2 H+ + 5-Ureido-4-imidazole carboxylate <=> CO2 + NH3 + 5-Amino-4-imidazole carboxylate (rxn03323; conditional)
CO2 + Aminoimidazole <=> H+ + 5-Amino-4-imidazole carboxylate (rxn03235; conditional)
H2O + XppppX <=> 2 H+ + XMP + XTP (rxn02020; conditional)
H2O + ATP + L-Glutamine + XMP => PPi + AMP + L-Glutamate + 2 H+ + GMP (rxn00917; conditional)
  requires: GMP synthase [glutamine-hydrolyzing] (EC 6.3.5.2)
Carbamoylphosphate + Oxamate <=> Phosphate + Oxalurate (rxn02104; conditional)
NAD + Ureidoglycolate <=> NADH + H+ + Oxalurate (rxn02102; conditional)
  requires: Ureidoglycolate dehydrogenase (EC 1.1.1.154) OR ureidoglycolate dehydrogenase (EC 1.1.1.154)
H2O + 2 H+ + Ureidoglycolate => CO2 + 2 NH3 + Glyoxalate (rxn00327; conditional)
  requires: Ureidoglycolate hydrolase (EC 3.5.3.19)
Ureidoglycolate <=> Glyoxalate + Urea (rxn00562; conditional)
ATP + dIDP <=> ADP + dITP (rxn02517; conditional)
  requires: nucleoside-diphosphate kinase (EC 2.7.4.6)
H2O + dITP => PPi + H+ + dIMP (rxn02518; conditional)
H2O + 2',3'-Cyclic AMP => H+ + 3'-AMP (rxn02521; conditional)
  requires: 2',3'-cyclic-nucleotide 2'-phosphodiesterase (EC 3.1.4.16)
H2O + 3'-AMP => Phosphate + Adenosine (rxn01139; conditional)
H2O + Adenosine <=> D-Ribose + Adenine (rxn00927; conditional)
  requires: Inosine-uridine preferring nucleoside hydrolase (EC 3.2.2.1)
Phosphate + Adenosine <=> Adenine + Ribose 1-phosphate (rxn01138; conditional)
  requires: Purine nucleoside phosphorylase (EC 2.4.2.1) OR Xanthosine phosphorylase (EC 2.4.2.1) OR purine-nucleoside phosphorylase (EC 2.4.2.1)
Phosphate + Inosine <=> HYXN + Ribose 1-phosphate (rxn01358; conditional)
  requires: Purine nucleoside phosphorylase (EC 2.4.2.1) OR Xanthosine phosphorylase (EC 2.4.2.1) OR purine-nucleoside phosphorylase (EC 2.4.2.1)
H2O + Inosine <=> D-Ribose + HYXN (rxn01299; conditional)
  requires: Inosine-uridine preferring nucleoside hydrolase (EC 3.2.2.1)
H2O + Guanosine <=> D-Ribose + Guanine (rxn01226; conditional)
  requires: Inosine-uridine preferring nucleoside hydrolase (EC 3.2.2.1)
Phosphate + Deoxyguanosine <=> Guanine + deoxyribose-1-phosphate (rxn01446; conditional)
  requires: Purine nucleoside phosphorylase (EC 2.4.2.1) OR Xanthosine phosphorylase (EC 2.4.2.1) OR purine-nucleoside phosphorylase (EC 2.4.2.1)
Phosphate + Guanosine <=> Guanine + Ribose 1-phosphate (rxn01548; conditional)
  requires: Purine nucleoside phosphorylase (EC 2.4.2.1) OR Xanthosine phosphorylase (EC 2.4.2.1) OR purine-nucleoside phosphorylase (EC 2.4.2.1)
Phosphate + Xanthosine <=> XAN + Ribose 1-phosphate (rxn01649; conditional)
  requires: Purine nucleoside phosphorylase (EC 2.4.2.1) OR Xanthosine phosphorylase (EC 2.4.2.1) OR purine-nucleoside phosphorylase (EC 2.4.2.1)
PRPP + XAN => PPi + XMP (rxn01544; conditional)
  requires: Hypoxanthine-guanine phosphoribosyltransferase (EC 2.4.2.8) OR Xanthine-guanine phosphoribosyltransferase (EC 2.4.2.22) OR Xanthine phosphoribosyltransferase (EC 2.4.2.22)
H2O + Xanthosine <=> D-Ribose + XAN (rxn01545; conditional)
  requires: Inosine-uridine preferring nucleoside hydrolase (EC 3.2.2.1)
Formiminoglycine <=> H2O + Imidazolone (rxn02827; conditional)
H+ + 5'-Phosphoribosyl-4-carboxy-5-aminoimidazole => CO2 + AIR (rxn02938; conditional)
  requires: (Phosphoribosylaminoimidazole carboxylase ATPase subunit (EC 4.1.1.21) AND Phosphoribosylaminoimidazole carboxylase catalytic subunit (EC 4.1.1.21)) OR Phosphoribosylaminoimidazole carboxylase ATPase subunit (EC 4.1.1.21) OR Phosphoribosylaminoimidazole carboxylase catalytic subunit (EC 4.1.1.21)
ATP + 5'-Phosphoribosylformylglycinamidine <=> ADP + Phosphate + H+ + AIR (rxn02937; conditional)
  requires: Phosphoribosylformylglycinamidine cyclo-ligase (EC 6.3.3.1) OR phosphoribosylformylglycinamidine cyclo-ligase (EC 6.3.3.1)
ATP + L-Aspartate + 5'-Phosphoribosyl-4-carboxy-5-aminoimidazole => ADP + Phosphate + 2 H+ + SAICAR (rxn03147; conditional)
  requires: Phosphoribosylaminoimidazole-succinocarboxamide synthase (EC 6.3.2.6)
SAICAR <=> Fumarate + AICAR (rxn03136; conditional)
  requires: Adenylosuccinate lyase (EC 4.3.2.2) OR adenylosuccinate lyase (EC 4.3.2.2)
H2O + Aminoimidazole <=> NH3 + Imidazolone (rxn03234; conditional)
  requires: aminoimidazolase (EC 3.5.4.8)
H2O + 2',3'-Cyclic GMP => H+ + Gp (rxn03483; conditional)
  requires: 2',3'-cyclic-nucleotide 2'-phosphodiesterase (EC 3.1.4.16)
H2O + Gp => Phosphate + Guanosine (rxn01549; conditional)
H2O + Guanosine <=> Guanine + beta-D-Ribofuranose (rxn15229; gapfilling)
H2O + Ureidoglycine <=> NH3 + Ureidoglycolate (rxn03842; conditional)
  requires: Allantoate amidohydrolase (EC 3.5.3.9)
H+ + 5-phosphoribosyl-5-carboxyaminoimidazole <=> 5'-Phosphoribosyl-4-carboxy-5-aminoimidazole (rxn05115; conditional)
ATP + H2CO3 + AIR <=> ADP + Phosphate + 2 H+ + 5-phosphoribosyl-5-carboxyaminoimidazole (rxn05114; conditional)
ADP + trdrd => H2O + dADP + trdox (rxn05231; conditional)
  requires: Ribonucleotide reductase of class Ia (aerobic), beta subunit (EC 1.17.4.1) OR (Ribonucleotide reductase of class Ib (aerobic), beta subunit (EC 1.17.4.1) AND Ribonucleotide reduction protein NrdI AND Ribonucleotide reductase of class Ib (aerobic), alpha subunit (EC 1.17.4.1)) OR Ribonucleotide reductase of class Ia (aerobic), alpha subunit (EC 1.17.4.1)
ATP + dAMP <=> ADP + dADP (rxn01127; conditional)
  requires: Adenylate kinase (EC 2.7.4.3)
ATP + trdrd => H2O + dATP + trdox (rxn05232; conditional)
  requires: Ribonucleotide reductase of class III (anaerobic), large subunit (EC 1.17.4.2) OR ribonucleoside-triphosphate reductase (EC 1.17.4.2)
GDP + trdrd => H2O + dGDP + trdox (rxn05233; conditional)
  requires: Ribonucleotide reductase of class Ia (aerobic), beta subunit (EC 1.17.4.1) OR (Ribonucleotide reductase of class Ib (aerobic), beta subunit (EC 1.17.4.1) AND Ribonucleotide reduction protein NrdI AND Ribonucleotide reductase of class Ib (aerobic), alpha subunit (EC 1.17.4.1)) OR Ribonucleotide reductase of class Ia (aerobic), alpha subunit (EC 1.17.4.1)
ATP + dGDP <=> ADP + dGTP (rxn01353; conditional)
  requires: Nucleoside diphosphate kinase (EC 2.7.4.6) OR nucleoside-diphosphate kinase (EC 2.7.4.6)
H2O + dGTP => PPi + H+ + dGMP (rxn01351; conditional)
H2O + dGMP => Phosphate + Deoxyguanosine (rxn01445; conditional)
  requires: 5'-nucleotidase (EC 3.1.3.5)
ATP + Deoxyguanosine <=> ADP + H+ + dGMP (rxn01444; conditional)
  requires: (Deoxyguanosine kinase (EC 2.7.1.113) AND Deoxyadenosine kinase (EC 2.7.1.76)) OR deoxyguanosine kinase (EC 2.7.1.113)
ATP + dGMP <=> ADP + dGDP (rxn01509; conditional)
  requires: Guanylate kinase (EC 2.7.4.8) OR guanylate kinase (EC 2.7.4.8)
Pyruvate + dGTP <=> Phosphoenolpyruvate + H+ + dGDP (rxn01354; conditional)
Phosphate + Urate-3-ribonucleoside <=> Urate + Ribose 1-phosphate (rxn06205; conditional)
H2O + AMP <=> Adenine + alpha-D-Ribose 5-phosphate (rxn15018; gapfilling)
ATP + NH3 + alpha-D-Ribose 5-phosphate => ADP + Phosphate + H+ + 5-Phosphoribosylamine (rxn15112; gapfilling)
H2O + Guanosine 3',5'-bis(diphosphate) => PPi + GDP + H+ (rxn00242; conditional)
  requires: Guanosine-3',5'-bis(diphosphate) 3'-pyrophosphohydrolase (EC 3.1.7.2)
ATP + GTP <=> AMP + Guanosine 5'-triphosphate,3'-diphosphate (rxn00303; conditional)
  requires: GTP pyrophosphokinase (EC 2.7.6.5), (p)ppGpp synthetase I OR GTP pyrophosphokinase (EC 2.7.6.5), (p)ppGpp synthetase II OR GTP pyrophosphokinase (EC 2.7.6.5)
H2O + Guanosine 5'-triphosphate,3'-diphosphate => Phosphate + H+ + Guanosine 3',5'-bis(diphosphate) (rxn02449; conditional)
  requires: Guanosine-5'-triphosphate,3'-diphosphate pyrophosphatase (EC 3.6.1.40)
GTP <=> PPi + cGMP (rxn00307; conditional)
H2O + cGMP <=> H+ + GMP (rxn00920; conditional)
  requires: 3',5'-cyclic-nucleotide phosphodiesterase (EC 3.1.4.17)
H2O + IDP <=> Phosphate + H+ + IMP (rxn00706; conditional)
NADPH + 2 H+ + GMP => NADP + NH3 + IMP (rxn00837; conditional)
  requires: GMP reductase (EC 1.7.1.7)
H2O + H+ + Adenosine => NH3 + Inosine (rxn01137; conditional)
  requires: Adenosine deaminase (EC 3.5.4.4)
H2O + Inosine <=> HYXN + beta-D-Ribofuranose (rxn15248; gapfilling)
Phosphate + Deoxyinosine <=> HYXN + deoxyribose-1-phosphate (rxn01985; conditional)
  requires: Purine nucleoside phosphorylase (EC 2.4.2.1) OR Xanthosine phosphorylase (EC 2.4.2.1) OR purine-nucleoside phosphorylase (EC 2.4.2.1)
Phosphate + Deoxyadenosine <=> Adenine + deoxyribose-1-phosphate (rxn01859; conditional)
  requires: Purine nucleoside phosphorylase (EC 2.4.2.1) OR Xanthosine phosphorylase (EC 2.4.2.1) OR purine-nucleoside phosphorylase (EC 2.4.2.1)
H2O + dGTP <=> Deoxyguanosine + Triphosphate (rxn01352; conditional)
  requires: Deoxyguanosinetriphosphate triphosphohydrolase (EC 3.1.5.1)
H2O + dAMP => Phosphate + Deoxyadenosine (rxn01507; conditional)
  requires: 5'-nucleotidase (EC 3.1.3.5)
ATP + Deoxyadenosine <=> ADP + H+ + dAMP (rxn01508; conditional)
  requires: Deoxyguanosine kinase (EC 2.7.1.113) AND Deoxyadenosine kinase (EC 2.7.1.76)
H2O + H+ + Deoxyadenosine => NH3 + Deoxyinosine (rxn01858; conditional)
  requires: Adenosine deaminase (EC 3.5.4.4)
H2O + XMP => Phosphate + Xanthosine (rxn01961; conditional)
  requires: 5'-nucleotidase (EC 3.1.3.5)
H2O + Xanthosine <=> XAN + beta-D-Ribofuranose (rxn15307; gapfilling)
H2O + XTP => PPi + H+ + XMP (rxn01962; conditional)
NADP + Ureidoglycolate <=> NADPH + H+ + Oxalurate (rxn02103; conditional)
  requires: Ureidoglycolate dehydrogenase (EC 1.1.1.154) OR ureidoglycolate dehydrogenase (EC 1.1.1.154)
GTP + trdrd => H2O + dGTP + trdox (rxn05234; conditional)
  requires: Ribonucleotide reductase of class III (anaerobic), large subunit (EC 1.17.4.2) OR ribonucleoside-triphosphate reductase (EC 1.17.4.2)
H2O + IMP <=> HYXN + alpha-D-Ribose 5-phosphate (rxn15147; gapfilling)
H2O + Adenosine <=> Adenine + beta-D-Ribofuranose (rxn15162; gapfilling)